Melittin (gene MELT, UniProt P01502, HMDBP13933); also called MEL, MLT

Organism: Apis dorsata
Specific function: Main toxin of bee venom with strong hemolytic activity and antimicrobial activity. It has enhancing effects on bee venom phospholipase A2 activity. This amphipathic toxin binds to negatively charged membrane surface and forms pore by inserting into lipid bilayers inducing the leakage of ions and molecules and the enhancement of permeability that ultimately leads to cell lysis. It acts as a voltage-gated pore with higher selectivity for anions over cations. The ion conductance has been shown to be voltage-dependent. Self-association of melittin in membranes is promoted by high ionic strength, but not by the presence of negatively charged lipids. In vivo, intradermal injection into healthy human volunteers produce sharp pain sensation and an inflammatory response. It produces pain by activating primary nociceptor cells directly and indirectly due to its ability to activate plasma membrane phospholipase A2 and its pore-forming activity.
Domains: Melittin (PF01372)

Gene Ontology:
Biological process: ion transport; hemolysis in other organism
Cellular component: extracellular region; pore complex; other organism cell membrane
Molecular function: protein kinase inhibitor activity; toxin activity; porin activity

References:
PMID 1093875